PRDX5: pathway-derived functional interactions
Reactome functional interaction network. Organism: Homo sapiens.

PRDX5 acts on [catalysis] TXN, TXN2.